Reaction: NADH + H(+) + O2 + vanillate = 3,4-dihydroxybenzoate + formaldehyde + NAD(+) + H2O
Mass and charge balanced.
Compounds:
- NADH (MNXM10; chebi:57945), C21H27N7O14P2, charge -2, SMILES NC(=O)C1=CN([C@@H]2O[C@H](COP(=O)([O-])OP(=O)([O-])OC[C@H]3O[C@@H](N4C=NC5=C4N=CN=C5N)[C@H](O)[C@@H]3O)[C@@H](O)[C@H]2O)C=CC1
- H(+) (MNXM1; mnx:PROTON), H, charge 1, SMILES [H+]
- O2 (MNXM735438; chebi:15379), O2, charge 0, SMILES O=O
- vanillate (MNXM982; chebi:16632), C8H7O4, charge -1, SMILES COC1=C(O)C=CC(C(=O)[O-])=C1
- 3,4-dihydroxybenzoate (MNXM1137687; chebi:36241), C7H5O4, charge -1, SMILES O=C([O-])C1=CC(O)=C(O)C=C1
- formaldehyde (MNXM1364673; chebi:16842), CH2O, charge 0, SMILES [H]C([H])=O
- NAD(+) (MNXM8; chebi:57540), C21H26N7O14P2, charge -1, SMILES NC(=O)C1=CC=C[N+]([C@@H]2O[C@H](COP(=O)([O-])OP(=O)([O-])OC[C@H]3O[C@@H](N4C=NC5=C4N=CN=C5N)[C@H](O)[C@@H]3O)[C@@H](O)[C@H]2O)=C1
- H2O (WATER; mnx:WATER), H2O, charge 0, SMILES [H]O[H]

The same reaction in each source database:
- BiGG: Formaldehyde + H2O H2O + Nicotinamide adenine dinucleotide + 3,4-Dihydroxybenzoate = H+ + Nicotinamide adenine dinucleotide - reduced + O2 O2 + Vanillate
- KEGG: Vanillate + Oxygen + NADH + H+ <=> 3,4-Dihydroxybenzoate + NAD+ + H2O + Formaldehyde
- MetaCyc: vanillate + dioxygen + NADH + H+ => protocatechuate + formaldehyde + NAD+ + H2O
- Rhea: vanillate + NADH + O2 + H(+) = 3,4-dihydroxybenzoate + formaldehyde + NAD(+) + H2O
- ModelSEED: NADH + O2 + H+ + Vanillate = H2O + NAD + Formaldehyde + Protocatechuate

Names: Vanillateoxygen oxidoreductase demethylating; vanillate:oxygen oxidoreductase (demethylating); 4-hydroxy-3-methoxybenzoate demethylase; R05274; vanillate demethylase; vanillate monooxygenase; vanillate o-demethylase oxygenase
EC numbers: 1.14.13.82 (vanillate monooxygenase)
Source identifiers: BiGG VNTDM, KEGG R05274, MetaCyc RXN-10891, Rhea 13021, ModelSEED rxn03586
MetaNetX MNXR195381
